Pathway figure: USPs and TGFB signalling
Paper: Ubiquitin-specific proteases in inflammatory bowel disease-related signalling pathway regulation. Rirong Chen, et al. Cell Death Dis. 2022 Feb;13(2):139. PMC8831562, F3
Text mining of the figure suggests these Homo sapiens genes: CYLD, GSK3B, SMAD4, SMAD2, SMAD3, USP26, USP15, SMURF2, SMAD7, USP4
Text mining of the figure suggests these Mus musculus genes: Cyld, Gsk3b, Smad4, Smad2, Smad3, Usp26, Usp15, Smurf2, Smad7, Usp4

Caption: TGF-β ligands bind to the TGF-β receptors and activate the SMADs proteins. USPs including USP4, USP11, USP15, USP26 and CYLD are associated with TGF-β signalling. Upon AKT-mediated phosphorylation, phosphorylated USP4 recruits to the activated TGF-β type I receptor directly and reverses receptor ubiquitination, leading to TGF-β signalling. USP11 deubiquitinates and stabilizes TGF-β type II receptor to promote TGF-β signalling. Reversed the polyubiquitination by SMAD specific E3 ubiquitin protein ligase 2 (Smurf2) and SMAD7, USP15 is recruited to the TGF-β type I receptor with scaffold protein SMAD7 as well and suppresses polyubiquitination and degradation of the receptor, positively regulating TGF-β signalling. USP26 is recognized as a negative regulator that deubiquitinates SMAD7 and stabilizes the interaction of SMAD7 and Smurf2, negatively regulating TGF-β signalling. CYLD decreases SMAD3 protein stability via an Akt-glycogen synthase kinase3β-hsc70-interacting protein-dependent manner, suppressing the activation of TGF-β signalling. CYLD also deubiquitinate Lys63-linked polyubiquitin chains of SMAD7 to regulate the activation of SMAD7-TAK1-TAB2/3 complex and transcription factor activator protein 1.
